EC 2.4.1.342: alpha-maltose-1-phosphate synthase

Class: Transferases (EC 2.-.-.-) > Glycosyltransferases (EC 2.4.-.-) > Hexosyltransferases (EC 2.4.1.-)
Reaction catalysed:
- ADP-alpha-D-glucose + alpha-D-glucose 1-phosphate = alpha-maltose 1-phosphate + ADP + H(+)
Rhea reactions: ADP-alpha-D-glucose + alpha-D-glucose 1-phosphate = alpha-maltose 1-phosphate + ADP + H(+) (RHEA:50692)
Comments:
- The enzyme, found in Mycobacteria, can also use UDP-alpha-D-glucose with much lower catalytic efficiency.
Pathways recorded on its proteins:
- Glycan biosynthesis; glycogen biosynthesis (3)
- Capsule biogenesis; capsule polysaccharide biosynthesis (2)

Swiss-Prot proteins (3 in 3 organisms):
- Mycobacterium tuberculosis (strain ATCC 25618 / H37Rv): glgM (P9WMZ1)
- Mycobacterium tuberculosis (strain CDC 1551 / Oshkosh): glgM (P9WMZ0)
- Mycolicibacterium smegmatis (strain ATCC 700084 / mc(2)155) (Mycobacterium smegmatis): glgM (A0R2E2)
